Gentiopicroside promotes the osteogenesis of bone mesenchymal stem cells by modulation of B‐catenin‐BMP2 signalling pathway
Gentiopicroside promotes the osteogenesis of bone mesenchymal stem cells by modulation of β‐catenin‐BMP2 signalling pathway. Huaji Jiang, et al. J Cell Mol Med. 2021 Dec;25(23):10825-10836. PMC8642693, F9

Proposed model depicting the underlying mechanisms of GEN in promoting the osteogenic differentiation of BMSCs

Possible Homo sapiens genes, matched automatically to the figure's text: RUNX2, CTNNB1, BMP2, SMAD1, SMAD5
Possible Mus musculus genes, matched automatically to the figure's text: Runx2, alp, Ctnnb1, Bmp2, Smad1, Smad5
